oxidized GTP and dGTP detoxification

Organism: Homo sapiens
Source: HumanCyc (Pathway Commons 12) PWY-6502

Steps in order:

Step 1: dGTP + hydroxyl radical → 8-oxo-dGTP + H+
Reaction: hydroxyl radical + dGTP → H+ + 8-oxo-dGTP
Compartment: cytosol
Where:
  hydroxyl radical = hydroxyl
Followed by: step 2

Step 2: 8-oxo-dGTP + H2O → 8-oxo-dGMP + diphosphate + H+
Reaction: H2O + 8-oxo-dGTP → diphosphate + H+ + 8-oxo-dGMP
Compartment: cytosol
Enzyme or catalyst: 8-oxo-dGTP diphosphatase / 2-hydroxy-dATP diphosphatase (NUDT1) (EC 3.6.1.55)
References, PMID: 11756418

Step 3: GTP + hydroxyl radical → 8-oxo-GTP + H+
Reaction: hydroxyl radical + GTP → H+ + 8-oxo-GTP
Compartment: cytosol
Followed by: step 4

Step 4: 8-oxo-GTP + H2O → 8-oxo-GMP + diphosphate + H+
Reaction: H2O + 8-oxo-GTP → diphosphate + H+ + 8-oxo-GMP
Compartment: cytosol
EC 3.6.1.-

Participating genes (1): NUDT1